ModelSEED biochemistry: compounds

1-tetradecanoyl-2-(5Z,8Z,11Z,14Z-eicosatetraenoyl)-sn-glycero-3-phosphocholine (cpd41490): formula C42H76NO8P, charge 0; SMILES CCCCC/C=C\C/C=C\C/C=C\C/C=C\CCCC(=O)O[C@H](COC(=O)CCCCCCCCCCCCC)COP(=O)([O-])OCC[N+](C)(C)C; InChIKey SRQSAJRUMDQMMS-NLDJLLEISA-N; synonyms 1-Myristoyl-2-arachidonoyl-sn-glycero-3-phosphocholine; GPCho(14:0/20:4); GPCho(14:0/20:4n6); GPCho(14:0/20:4w6); PC(14:0/20:4(5Z,8Z,11Z,14Z)); PC(14:0/20:4); PC(14:0/20:4n6); PC(14:0/20:4w6); ChEBI 86102; reaction: H2O + 1-tetradecanoyl-2-(5Z,8Z,11Z,14Z-eicosatetraenoyl)-sn-glycero-3-phosphocholine => H+ + Myristic acid + 2-(5Z,8Z,11Z,14Z)-eicosatetraenoyl-sn-glycero-3-phosphocholine (rxn53693)
(25R)-3beta,4beta-dihydroxycholest-5-en-26-oate (cpd41493): formula C27H43O4, charge -1; SMILES C[C@H](CCC[C@@H](C)[C@H]1CC[C@H]2[C@@H]3CC=C4[C@@H](O)[C@@H](O)CC[C@]4(C)[C@H]3CC[C@]12C)C(=O)[O-]; InChIKey YKGKKDOYGJEANO-ZOQSZFPJSA-M; synonyms (3beta,4beta,25R)-3,4-dihydroxycholest-5-en-26-oate; ChEBI 86116; reaction: O2 + H+ + 2 Reduced adrenodoxin + (25R)-3beta,4beta-dihydroxycholest-5-en-26-al <=> H2O + 2 Oxidized adrenodoxin + (25R)-3beta,4beta-dihydroxycholest-5-en-26-oate (rxn52284)
1-hexadecanoyl-2-(5Z,8Z,11Z-eicosatrienoyl)-sn-glycero-3-phosphocholine (cpd41494): formula C44H82NO8P, charge 0; SMILES CCCCCCCC/C=C\C/C=C\C/C=C\CCCC(=O)O[C@H](COC(=O)CCCCCCCCCCCCCCC)COP(=O)([O-])OCC[N+](C)(C)C; InChIKey XMZFUVYOYPLVOA-VLHUWQDUSA-N; synonyms (2R)-3-(hexadecanoyloxy)-2-{[(5Z,8Z,11Z)-icosa-5,8,11-trienoyl]oxy}propyl 2-(trimethylazaniumyl)ethyl phosphate; 1-Palmitoyl-2-meadoyl-sn-glycero-3-phosphocholine; 1-hexadecanoyl-2-[(5Z,8Z,11Z)-eicosatrienoyl]-sn-glycero-3-phosphocholine; 1-palmitoyl-2-meadoyl-GPC; 1-palmitoyl-2-meadoyl-GPC (16:0/20:3n9); GPC(16:0/20:3n9); GPCho(16:0/20:3); GPCho(16:0/20:3n9); ChEBI 86119; reaction: Cholesterol + 1-hexadecanoyl-2-(5Z,8Z,11Z-eicosatrienoyl)-sn-glycero-3-phosphocholine <=> 1-Palmitoylglycerophosphocholine + cholesteryl (5Z,8Z,11Z)-eicosatrienoate (rxn53504)
1-hexadecanoyl-2-(8Z,11Z,14Z-eicosatrienoyl)-sn-glycero-3-phosphocholine (cpd41495): formula C44H82NO8P, charge 0; SMILES CCCCC/C=C\C/C=C\C/C=C\CCCCCCC(=O)O[C@H](COC(=O)CCCCCCCCCCCCCCC)COP(=O)([O-])OCC[N+](C)(C)C; InChIKey SRIGHEHXEGELQJ-YYQUKWHJSA-N; synonyms (2R)-3-(hexadecanoyloxy)-2-{[(8Z,11Z,14Z)-icosa-8,11,14-trienoyl]oxy}propyl 2-(trimethylazaniumyl)ethyl phosphate; 1-Palmitoyl-2-homo-gamma-linolenoyl-sn-glycero-3-phosphocholine; GPCho(16:0/20:3n6); GPCho(16:0/20:3w6); PC(16:0/20:3(8Z,11Z,14Z)); PC(16:0/20:3n6); PC(16:0/20:3w6); Phosphatidylcholine(16:0/20:3n6); ChEBI 86121; reaction: Cholesterol + 1-hexadecanoyl-2-(8Z,11Z,14Z-eicosatrienoyl)-sn-glycero-3-phosphocholine <=> 1-Palmitoylglycerophosphocholine + cholesteryl (8Z,11Z,14Z)-eicosatrienoate (rxn53505)
(10E,12Z)-hexadecadienoyl-CoA (cpd41496): formula C37H58N7O17P3S, charge -4; SMILES CCC/C=C\C=C/CCCCCCCCC(=O)SCCNC(=O)CCNC(=O)[C@H](O)C(C)(C)COP(=O)([O-])OP(=O)([O-])OC[C@H]1O[C@@H](n2cnc3c(N)ncnc32)[C@H](O)[C@@H]1OP(=O)([O-])[O-]; InChIKey BYTPWDGOFOHVBJ-KMDFORPKSA-J; synonyms (10E,12Z)-hexadeca-10,12-dienoyl-CoA(4-); (10E,12Z)-hexadeca-10,12-dienoyl-coenzyme A(4-); (10E,12Z)-hexadecadienoyl-coenzyme A(4-); ChEBI 86122; reaction: O2 + 2 H+ + Donor-H2 + (11Z)-hexadecenoyl-CoA <=> 2 H2O + Sulfur-Acceptors + (10E,12Z)-hexadecadienoyl-CoA (rxn52286)
5alpha-cholest-8,14-dien-3beta-ol (cpd41497): formula C27H44O, charge 0; SMILES CC(C)CCC[C@@H](C)[C@H]1CC=C2C3=C(CC[C@@]21C)[C@@]1(C)CC[C@H](O)C[C@@H]1CC3; InChIKey AWBZPJQUWZBRII-CXDHQSPESA-N; synonyms (3beta,5alpha)-cholesta-8,14-dien-3-ol; 3beta-hydroxy-5alpha-cholest-8,14-diene; 5alpha-cholesta-8,14-dien-3beta-ol; ChEBI 86131; reaction: NADPH + H+ + 5alpha-cholest-8,14-dien-3beta-ol <=> NADP + Zymostenol (rxn52287)
1-hexadecanoyl-2-(5Z,8Z,11Z,14Z,17Z-eicosapentaenoyl)-sn-glycero-3-phosphocholine (cpd41498): formula C44H78NO8P, charge 0; SMILES CC/C=C\C/C=C\C/C=C\C/C=C\C/C=C\CCCC(=O)O[C@H](COC(=O)CCCCCCCCCCCCCCC)COP(=O)([O-])OCC[N+](C)(C)C; InChIKey KLTHQSWIRFFBRI-CPFPVJFHSA-N; synonyms (2R)-3-(hexadecanoyloxy)-2-{[(5Z,8Z,11Z,14Z,17Z)-icosa-5,8,11,14,17-pentaenoyl]oxy}propyl 2-(trimethylazaniumyl)ethyl phosphate; 1-Palmitoyl-2-eicosapentaenoyl-sn-glycero-3-phosphocholine; 1-hexadecanoyl-2-[(5Z,8Z,11Z,14Z,17Z)-eicosapentaenoyl]-sn-glycero-3-phosphocholine; 1-palmitoyl-2-eicosapentaenoyl-GPC; 1-palmitoyl-2-eicosapentaenoyl-GPC (16:0/20:5); GPC(16:0/20:5); GPCho(16:0/20:5); GPCho(16:0/20:5n3); ChEBI 86137; reaction: Cholesterol + 1-hexadecanoyl-2-(5Z,8Z,11Z,14Z,17Z-eicosapentaenoyl)-sn-glycero-3-phosphocholine <=> 1-Palmitoylglycerophosphocholine + (5Z,8Z,11Z,14Z,17Z-eicosapentaenoyl)-cholesterol (rxn53506)
(22R,7alpha)-dihydroxycholesterol (cpd41499): formula C27H46O3, charge 0; SMILES CC(C)CC[C@@H](O)[C@@H](C)[C@H]1CC[C@H]2[C@@H]3[C@H](O)C=C4C[C@@H](O)CC[C@]4(C)[C@H]3CC[C@]12C; InChIKey ULLWYOKOOHAYDJ-SDLILUQASA-N; synonyms (3beta,7alpha,22R)-cholest-5-ene-3,7,22-triol; 7alpha,22R-dihydroxycholesterol; Cholest-5-ene-3,7,22-triol; cholest-5-ene-3beta,7alpha,22R-triol; ChEBI 86145; reaction: O2 + 22beta-Hydroxycholesterol + reduced [NADPH--hemoprotein reductase] <=> H2O + H+ + (22R,7alpha)-dihydroxycholesterol + oxidized [NADPH--hemoprotein reductase] (rxn52288)
(24S,25)-epoxy-7alpha-hydroxycholesterol (cpd41500): formula C27H44O3, charge 0; SMILES C[C@H](CC[C@@H]1OC1(C)C)[C@H]1CC[C@H]2[C@@H]3[C@H](O)C=C4C[C@@H](O)CC[C@]4(C)[C@H]3CC[C@]12C; InChIKey ZOABSEJBVHDTMB-HGDGZPEBSA-N; synonyms (24S,25)-epoxycholest-5-ene-3beta,7alpha-diol; (3beta,7alpha,24S)-24,25-epoxycholest-5-ene-3,7-diol; ChEBI 86146; reaction: O2 + 24(S),25-Epoxycholesterol + reduced [NADPH--hemoprotein reductase] <=> H2O + H+ + (24S,25)-epoxy-7alpha-hydroxycholesterol + oxidized [NADPH--hemoprotein reductase] (rxn52289)
1-tetradecanoyl-2-(4Z,7Z,10Z,13Z,16Z,19Z-docosahexaenoyl)-sn-glycero-3-phosphocholine (cpd41501): formula C44H76NO8P, charge 0; SMILES CC/C=C\C/C=C\C/C=C\C/C=C\C/C=C\C/C=C\CCC(=O)O[C@H](COC(=O)CCCCCCCCCCCCC)COP(=O)([O-])OCC[N+](C)(C)C; InChIKey HAIPHKFLSXSDAN-BLOCXYQCSA-N; synonyms (2R)-2-{[(4Z,7Z,10Z,13Z,16Z,19Z)-docosa-4,7,10,13,16,19-hexaenoyl]oxy}-3-(tetradecanoyloxy)propyl 2-(trimethylazaniumyl)ethyl phosphate; 1-Myristoyl-2-docosahexaenoyl-sn-glycero-3-phosphocholine; GPCho(14:0/22:6); GPCho(14:0/22:6n3); GPCho(14:0/22:6w3); PC(14:0/22:6(4Z,7Z,10Z,13Z,16Z,19Z)); PC(14:0/22:6); PC(14:0/22:6n3); ChEBI 86162; reaction: H2O + 1-tetradecanoyl-2-(4Z,7Z,10Z,13Z,16Z,19Z-docosahexaenoyl)-sn-glycero-3-phosphocholine => H+ + Myristic acid + 2-(4Z,7Z,10Z,13Z,16Z,19Z-docosahexaenoyl)-sn-glycero-3-phosphocholine (rxn53694)
(24S,25R)-24,26-dihydroxycholesterol (cpd41502): formula C27H46O3, charge 0; SMILES C[C@H](CC[C@H](O)[C@@H](C)CO)[C@H]1CC[C@H]2[C@@H]3CC=C4C[C@@H](O)CC[C@]4(C)[C@H]3CC[C@]12C; InChIKey XMULUVSUDUCTFU-QDKHZERXSA-N; synonyms (25S)-cholest-5-ene-3beta,24S,26-triol; (3beta,24S,25S)-cholest-5-ene-3,24,26-triol; 24S,25S-24,26-dihydroxycholesterol; ChEBI 86165; reaction: O2 + Cerebrosterol + reduced [NADPH--hemoprotein reductase] <=> H2O + H+ + (24S,25R)-24,26-dihydroxycholesterol + oxidized [NADPH--hemoprotein reductase] (rxn52272)
lipid IIA (cpd41503): formula C73H137N3O26P2, charge -2; SMILES CCCCCCCCCCC[C@@H](O)CC(=O)N[C@H]1[C@H](OC[C@H]2O[C@H](OP(=O)([O-])O[C@H]3OC[C@H]([NH3+])[C@H](O)[C@H]3O)[C@H](NC(=O)C[C@H](O)CCCCCCCCCCC)[C@@H](OC(=O)C[C@H](O)CCCCCCCCCCC)[C@@H]2O)O[C@H](CO)[C@@H](OP(=O)([O-])[O-])[C@@H]1OC(=O)C[C@H](O)CCCCCCCCCCC; InChIKey TYGQMXOPLFWYPM-ISFHUDAKSA-L; synonyms 4-azaniumyl-4-deoxy-beta-L-arabinopyranosyl 2-deoxy-6-O-(2-deoxy-3-O-[(3R)-3-hydroxytetradecanoyl]-2-{[(3R)-3-hydroxytetradecanoyl]amino}-4-O-phosphonato-beta-D-glucopyranosyl)-3-O-[(3R)-3-hydroxytetradecanoyl]-2-{[(3R)-3-hydroxytetradecanoyl]amino}-alpha-D-glucopyranosyl phosphate; ChEBI 86226; reaction: CPD-17523 + lipid IIA <=> a 2-acyl-sn-glycero-3-phosphocholine + lipid IIB (rxn52362)
1-O-(1Z-hexadecenyl)-2-(9Z-octadecenoyl)-sn-glycero-3-phosphocholine (cpd41504): formula C42H82NO7P, charge 0; SMILES CCCCCCCC/C=C\CCCCCCCC(=O)O[C@H](CO/C=C\CCCCCCCCCCCCCC)COP(=O)([O-])OCC[N+](C)(C)C; InChIKey CRBBMHQTIAELIS-KQBBALDBSA-N; synonyms (2R)-3-{[(1Z)-hexadec-1-en-1-yl]oxy}-2-{[(9Z)-octadec-9-enoyl]oxy}propyl 2-(trimethylazaniumyl)ethyl phosphate; PC(P-16:0/18:1(9Z)); ChEBI 86232; reaction: H2O + 1-O-(1Z-hexadecenyl)-2-(9Z-octadecenoyl)-sn-glycero-3-phosphocholine => H+ + Oleate + 1-(1Z-hexadecenyl)-sn-glycero-3-phosphocholine (rxn56252)
an N-[(2'R)-hydroxyacyl]sphinganine (cpd41506): formula C20H41NO4R, charge 1; SMILES *C(=O)C(O)[NH2+][C@@H](CO)[C@H](O)CCCCCCCCCCCCCCC; ChEBI 86266; reaction: O2 + 2 H+ + an N-(1,2-saturated acyl)sphinganine + 2 Fe(II)-[cytochrome b5] <=> H2O + an N-[(2'R)-hydroxyacyl]sphinganine + 2 Fe(III)-[cytochrome b5] (rxn52298)
an N-(2R-hydroxyacyl)-4R-hydroxysphinganine (cpd41507): formula C20H41NO5R, charge 1; SMILES *C(=O)C(O)[NH2+][C@@H](CO)[C@H](O)[C@H](O)CCCCCCCCCCCCCC; synonyms N-[(2R)-hydroxyacyl]-4-hydroxysphinganine; N-[(2R)-hydroxyacyl]phytosphingosine; N-[(R)-2-hydroxyacyl]-4-hydroxysphinganine; ChEBI 86274; reaction: O2 + 2 H+ + an N-(1,2 saturated acyl)-(4R)-hydroxysphinganine + 2 Fe(II)-[cytochrome b5] <=> H2O + an N-(2R-hydroxyacyl)-4R-hydroxysphinganine + 2 Fe(III)-[cytochrome b5] (rxn52299)
an N-(1,2 saturated acyl)-(4R)-hydroxysphinganine (cpd41508): formula C20H40NO4R, charge 0; SMILES *CC(=O)N[C@@H](CO)[C@H](O)[C@H](O)CCCCCCCCCCCCCC; synonyms N-(1,2-saturated acyl)-4-hydroxysphinganine; ChEBI 86275; reaction: O2 + 2 H+ + an N-(1,2 saturated acyl)-(4R)-hydroxysphinganine + 2 Fe(II)-[cytochrome b5] <=> H2O + an N-(2R-hydroxyacyl)-4R-hydroxysphinganine + 2 Fe(III)-[cytochrome b5] (rxn52299)
5beta-dihydroepitestosterone (cpd41511): formula C19H30O2, charge 0; SMILES C[C@]12CCC(=O)C[C@H]1CC[C@@H]1[C@@H]2CC[C@]2(C)[C@H](O)CC[C@@H]12; InChIKey NVKAWKQGWWIWPM-BNFYIPGJSA-N; synonyms (5beta)-17alpha-hydroxyandrostan-3-one; (5beta,17alpha)-17-hydroxyandrostan-3-one; ChEBI 86377; reaction: NADPH + H+ + epitestosterone <=> NADP + 5beta-dihydroepitestosterone (rxn52325)
5beta-dihydrodeoxycorticosterone (cpd41512): formula C21H32O3, charge 0; SMILES C[C@]12CCC(=O)C[C@H]1CC[C@@H]1[C@@H]2CC[C@]2(C)[C@@H](C(=O)CO)CC[C@@H]12; InChIKey USPYDUPOCUYHQL-VEVMSBRDSA-N; synonyms (5beta)-21-hydroxypregnane-3,20-dione; 21-hydroxy-5beta-pregnane-3,20-dione; Hydroxydione; ChEBI 86384; reaction: NADPH + H+ + DOC <=> NADP + 5beta-dihydrodeoxycorticosterone (rxn52326)
3-oxo-cholest-4,24-dien-26-oyl-CoA (cpd41514): formula C48H70N7O18P3S, charge -4; SMILES CC(=CCC[C@@H](C)[C@H]1CC[C@H]2[C@@H]3CCC4=CC(=O)CC[C@]4(C)[C@H]3CC[C@]12C)C(=O)SCCNC(=O)CCNC(=O)[C@H](O)C(C)(C)COP(=O)([O-])OP(=O)([O-])OC[C@H]1O[C@@H](n2cnc3c(N)ncnc32)[C@H](O)[C@@H]1OP(=O)([O-])[O-]; InChIKey GPXOWXUADRQDFI-MVJCTYHBSA-J; synonyms 3-oxocholesta-4,24-dien-26-oyl-coenzyme A(4-); ChEBI 86414; reaction: Sulfur-Acceptors + (25S)-3-oxocholest-4-en-26-oyl-CoA <=> 2 H+ + Donor-H2 + 3-oxo-cholest-4,24-dien-26-oyl-CoA (rxn52329)
(R)-lipoyl-GMP (cpd41515): formula C18H25N5O9PS2, charge -1; SMILES Nc1nc2c(ncn2[C@@H]2O[C@H](COP(=O)([O-])OC(=O)CCCC[C@@H]3CCSS3)[C@@H](O)[C@H]2O)c(=O)[nH]1; InChIKey CBFBRENOWPXOON-GDHWZLSQSA-M; synonyms 5'-O-[({5-[(3R)-1,2-dithiolan-3-yl]pentanoyl}oxy)phosphinato]guanosine; ChEBI 86460; reaction: PPi + (R)-lipoyl-GMP => GTP + H+ + (R)-Lipoic acid (rxn52331)
4-acetoxybenzaldehyde (cpd41517): formula C9H8O3, charge 0; SMILES CC(=O)Oc1ccc(C=O)cc1; InChIKey SEVSMVUOKAMPDO-UHFFFAOYSA-N; synonyms 4-formylphenyl acetate; para-acetoxybenzaldehyde; ChEBI 86559; reaction: NAD + 4-acetoxybenzyl alcohol <=> NADH + H+ + 4-acetoxybenzaldehyde (rxn55776)
(2R,6)-dimethylheptanoyl-CoA (cpd41519): formula C30H48N7O17P3S, charge -4; SMILES CC(C)CCC[C@@H](C)C(=O)SCCNC(=O)CCNC(=O)[C@H](O)C(C)(C)COP(=O)([O-])OP(=O)([O-])OC[C@H]1O[C@@H](n2cnc3c(N)ncnc32)[C@H](O)[C@@H]1OP(=O)([O-])[O-]; InChIKey GPXWBKWDXPBLKS-NHZRKUKBSA-J; synonyms (2R)-2,6-dimethylheptanoyl-coenzyme A(4-); ChEBI 86982; reaction: (2R,6)-dimethylheptanoyl-CoA <=> (2S,6)-dimethylheptanoyl-CoA (rxn52338)